NOX4 (Homo sapiens): relations recorded in Comparative Toxicogenomics Database
Gene-to-gene relations here were derived automatically, often by joining two papers through a shared chemical. They need not mean that one gene acts on the other.

NOX4 catalyses a step that precedes the step catalysed by ABCB1 [PMID 11147995, 22433871]; ABCB4 [PMID 15696852, 22433871]; IL1B [PMID 22433871, 27286880]; SOD2 [PMID 15964507, 16619034, 17895890, 18930813, 19265433, 21355852 and 2 more].
NOX4 changes the state of ATP5PF [PMID 15949477, 22433871, 27286880]; BCL2 [PMID 17136320, 22433871, 27286880]; BID [PMID 19464277, 22433871, 23660334, 27286880]; CASP3 [PMID 19464277, 22433871, 23660334, 26884717, 27286880, 35302183]; CCL2 [PMID 19158351, 26535918]; CRP [PMID 16962105, 22433871]; IL2 [PMID 22429591, 22433871, 27286880]; MAPK1 [PMID 17449795, 27286880]; MAPK14 [PMID 20018284]; MAPK3 [PMID 17449795, 27286880]; MMP2 [PMID 11929863, 17561096, 22433871, 27286880]; PARP1 [PMID 22433871, 24100277, 27286880, 35302183]; PRNP [PMID 19697239, 22433871, 27286880]; PTEN [PMID 15313215, 22433871]; PTK2 [PMID 16124896, 17888894, 19464277, 22433871, 22440610, 22710416 and 4 more]; SERPINE1 [PMID 11681624, 26535918]; TGFB1 [PMID 19268487, 26535918]; TP53 [PMID 17136320, 22433871, 22886373, 27286880].
NOX4 controls consumption of diquat [PMID 26535918]; ethanol [PMID 22433871]; paraquat [PMID 26535918]; phospholipid [PMID 22433871].
NOX4 controls expression of CYP1A1 [PMID 26535918]; ELAVL1 [PMID 35302183]; F3 [PMID 24752501]; HIF1A [PMID 27286880]; MMP1 [PMID 17449795]; NQO1 [PMID 27286880]; PCNA [PMID 28993239]; SIRT3 [PMID 35302183]; TGFB1 [PMID 23325087].
NOX4 controls production of phosphatidylcholine(1+) [PMID 22433871]; reactive oxygen species [PMID 22433871, 27286880]; superoxide [PMID 1763037, 10029572, 11879202, 15927447, 17275676, 26535918].
NOX4 has its expression controlled by CAV1 [PMID 24835767]; FOXP1 [PMID 31494106]; LRG1 [PMID 34677723]; LY96 [PMID 29111459]; MIR25 [PMID 35302183]; SIDT2 [PMID 35302183, 37451322]; TGFB1 [PMID 30165855, 35961541]; TGFBR1 [PMID 34677723]; TNF.
NOX4 is affected by 1,4-benzoquinone [PMID 30448556]; 17beta-estradiol [PMID 30165855]; 2,2',4,4'-Tetrabromodiphenyl ether [PMID 31622892]; 3,3',4,4',5-pentachlorobiphenyl [PMID 32119087, 35618242]; Aflatoxin B2 alpha [PMID 30157460]; Angiotensin II [PMID 38230784]; Arsenic Trioxide [PMID 24762191]; Glucose [PMID 31494106, 31838053, 35961541]; L-ascorbic acid [PMID 25305479]; LY294002 [PMID 21131394]; Mercury [PMID 30359721]; N-acetyl-L-cysteine [PMID 21131394, 24224404]; Resveratrol [PMID 20081535, 20083859, 23124026, 23557933, 24322615]; Rosiglitazone [PMID 19520921, 25572481]; U0126 [PMID 26906511]; Zinc deficiency [PMID 16870260]; aflatoxin B1 [PMID 22100608, 27153756]; all-trans-retinoic acid [PMID 21934132, 23724009]; amsacrine [PMID 37451322]; apocynin [PMID 36988283]; aristolochic acid A [PMID 34677723]; atorvastatin [PMID 20018284]; aucubin [PMID 35961541]; benzo[a]pyrene [PMID 19770486, 22228805, 22316170, 27901495, 32234424]; benzo[e]pyrene [PMID 30157460].
NOX4 is affected by bosentan [PMID 29761207]; cadmium atom [PMID 30359721]; calcitriol [PMID 19918113]; candesartan [PMID 18551021]; cannabidiol [PMID 36988283]; capsaicin [PMID 34939720]; carbamazepine [PMID 25979313]; carteolol [PMID 37120125]; chromium atom [PMID 30359721]; cisplatin [PMID 21616140, 26768586, 31153982]; cobalt dichloride [PMID 19320972, 24412703]; colistin [PMID 35378205]; cytarabine [PMID 21198554]; dapsone [PMID 20164675, 21765237]; daunorubicin [PMID 23831762, 34963561]; decabromodiphenyl ether [PMID 31622892]; dibenziodolium [PMID 26906511]; dioxygen [PMID 19520921, 24492474, 26516004, 26906511, 27313889, 31629700 and 2 more]; erlotinib hydrochloride [PMID 23917044]; folic acid [PMID 26906511]; formaldehyde [PMID 27664576]; hesperetin [PMID 31153982]; homocysteine [PMID 20018284]; hydrogen peroxide [PMID 25305479]; hydroquinone [PMID 35302183, 35561756].
NOX4 is affected by indoxyl sulfate [PMID 23325087]; kaempferol [PMID 25177032]; lead(0) [PMID 37386098]; lead(II) chloride [PMID 30359721]; lipopolysaccharide [PMID 24835767, 27568862]; methapyrilene [PMID 30157460]; methyl vanillate [PMID 35523312]; naringin [PMID 25391245]; p-cresol sulfate [PMID 23325087]; paraquat [PMID 20164675, 21765237, 25177032, 29273418]; perfluorooctane-1-sulfonic acid [PMID 36988283]; phenethyl caffeate [PMID 24224404]; polysaccharide [PMID 25305479]; potassium chromate [PMID 22714537]; probenecid [PMID 23325087]; sodium arsenite [PMID 25218292, 26079204, 27908234]; sunitinib [PMID 31533062]; teprenone [PMID 37307957]; tert-butyl hydroperoxide [PMID 29111459]; titanium dioxide [PMID 34973136]; torcetrapib [PMID 25617244]; trans-methylferulate [PMID 30543783]; triclosan [PMID 30510588]; valproic acid [PMID 23179753, 29154799]; venetoclax [PMID 35561756].
NOX4 is affected by zinc dichloride [PMID 16870260]; zoledronic acid [PMID 28871336].
NOX4 is in a complex with LY96; TLR4.